Relations of Homo sapiens M1AP in Comparative Toxicogenomics Database, through Pathway Commons

M1AP is affected by (-)-epigallocatechin 3-gallate [PMID 22079256]; 4,4'-sulfonyldiphenol [PMID 31601247]; benzo[a]pyrene [PMID 27901495]; bisphenol A [PMID 20739668, 36232920]; chromium(6+) [PMID 30690063]; genistein [PMID 26865667]; potassium chromate [PMID 22079256, 22714537].